Data on one enzyme class from the literature (BRENDA) (part 5 of 14)
Variants in Mycobacterium tuberculosis: I21V (mutation in the glycine-rich loop. Although very flexible, in the wild-type enzyme/NADH complex, the NADH molecule keeps its extended conformation firmly bound to the binding site of the enzyme. In the mutant complex, the NADH pyrophosphate moiety undergoes considerable conformational changes, reducing its interactions with its binding site and probably indicating the initial phase of ligand expulsion from the cavity) [Schroeder 2005b]; D148G (diazaborine-resistant mutant) [Xia 2018]; E219A (diazaborine-resistant mutant) [Xia 2018]; E219G (diazaborine-resistant mutant) [Xia 2018]; I16T (diazaborine-resistant mutant) [Xia 2018]; I202T (diazaborine-resistant mutant) [Xia 2018]; P151S (diazaborine-resistant mutant) [Xia 2018]; R195L (diazaborine-resistant mutant) [Xia 2018]; R195Q (diazaborine-resistant mutant) [Xia 2018]; T266A (phosphoablative mutant with activity similar to wild-type enzyme) [Molle 2010]; T266D (phosphomimetic mutant with strongly reduced activity (31.4% compared to wild-type enzyme), introduction of inhA_T266D fails to complement growth and mycolic acid defects of an inhA-thermosensitive Mycobacterium smegmatis strain, in a similar manner to what is observed following isoniazid treatment) [Molle 2010]; T266E (phosphomimetic mutant strongly reduced activity (29.5% compared to wild-type enzyme), introduction of inhA_T266E fails to complement growth and mycolic acid defects of an inhA-thermosensitive Mycobacterium smegmatis strain, in a similar manner to what is observed following isoniazid treatment) [Molle 2010]; I21V (similar to wild-type InhA, cross-linking of the isoniazid resistant mutant gives three bands on SDS-PAGE assigned to monomer, dimer, and tetrameric forms of the protein. The inhibition of the enzyme with the isoniazid-NAD adduct results in loss of the band assigned to tetramer. In contrast, cross-linking in the presence of saturating concentrations of NADH yields a lower amount of the tetramer upon SDS-PAGE) [Kruh 2007]; I47T (similar to wild-type InhA, cross-linking of the isoniazid resistant mutant gives three bands on SDS-PAGE assigned to monomer, dimer, and tetrameric forms of the protein. The inhibition of the enzyme with the isoniazid-NAD adduct results in loss of the band assigned to tetramer. In contrast, cross-linking in the presence of saturating concentrations of NADH yields a lower amount of the tetramer upon SDS-PAGE) [Kruh 2007]; S94A (similar to wild-type InhA, cross-linking of the isoniazid resistant mutant gives three bands on SDS-PAGE assigned to monomer, dimer, and tetrameric forms of the protein. The inhibition of the enzyme with the isoniazid-NAD adduct results in loss of the band assigned to tetramer. In contrast, cross-linking in the presence of saturating concentrations of NADH yields a lower amount of the tetramer upon SDS-PAGE) [Kruh 2007]
Variants in Mycobacterium tuberculosis: T196A (mutant retains 1.0% of wild-type kcat) [Voegeli 2018]; T196V (mutant retains 0.15% of wild-type kcat) [Voegeli 2018]; Y158F (mutant retains only 1.8% of the wild-type kcat with a 2fold increase of the Km for octenoyl-CoA. Residue Y158 is essential for stereospecificity of protonation, the mutant accumulates a covalent adduct between crotonyl-CoA and NADH) [Voegeli 2018]; Y158S (strong decrease in kcat to only 0.16% of wild-type activity) [Voegeli 2018]; M155A (vmax for NADH is similar to that of wild-type, the M155A Vmax for trans-2-dodecenoyl-CoA is around 64% of the wild-type rate) [Shaw 2017]; P193A (mutation inactivates the ability of InhA to turn over either NADH or trans-2-dodecenoyl-CoA) [Shaw 2017]; S94A (similar activity compared to wild-type but a reduced NADH affinity, the affinity of S94A for is also decreased) [Shaw 2017]; W222A (reduction in overall enoyl reductase activity, mutant shows an increased affinity for NADH) [Shaw 2017]; V78A (the isoniazid-resistant mutation increases the structural stability of the protein with higher NADH binding affinity) [Jayaraman 2020]
Subunits in Mycobacterium tuberculosis: homotetramer [Oliveira 2006b]; tetramer (x-ray crystallography) [Dias 2007]; tetramer [Kruh 2007]
Molecular weight in Mycobacterium tuberculosis: 104900 Da (mutant I21V, estimated by gel-filtration chromatography) [Oliveira 2006b]; 108700 Da (mutant S94A, estimated by gel-filtration chromatography) [Oliveira 2006b]; 115900 Da (wild-type enzyme, estimated by gel-filtration chromatography) [Oliveira 2006b]; 118100 Da (mutant I47T, estimated by gel-filtration chromatography) [Oliveira 2006b]; 28500 Da (SDS-PAGE) [Sharma 2008]; 114600 Da (gel filtration) [Kruh 2007]
pH optimum in Mycobacterium tuberculosis: 6.8 (activity assay) [He 2006]; 6.8 (assay at) [Luckner 2010a, Parikh 2000, Guardia 2016, Pedgaonkar 2014]; 7.5 (assay at) [Nguyen 2001]
Temperature optimum in Mycobacterium tuberculosis: 23 °C (activity assay) [He 2006]; 25 °C (assay at) [Parikh 2000, Nguyen 2001, Guardia 2016, Pedgaonkar 2014]
Thermal stability in Mycobacterium tuberculosis: 4 °C (stable for 3 months) [Parikh 1999]; 57.6 °C (melting temperature) [Chollet 2015]
Storage in Mycobacterium tuberculosis: -20°C, 30 mM PIPES, pH 6.8, 50% glycerol, 6 months [He 2006]
Crystal structure in Mycobacterium tuberculosis: wild-type enzyme, S94A, I47T and I21V mutants in complex with NADH at resolutions of 2.3 A, 2.2 A, 2.0 A, 1.9 A, respectively [Oliveira 2006b]; in complex with NAD and isoniazid, hanging drop vapour diffusion method,in 50 mM HEPES, pH 7.2, sodium citrate buffer and 5-10% 2-methyl-2,4-pentanediol [Dias 2007]; purified recombinant His-tagged InhA in a ternary complex with NAD+ and PT70, 10 mg/ml protein is combined with NAD and PT70 in a molar ratio of 1:5:200, mixing of euqual volumes of protein and reservoir solution, the latter containing 12-16% w/v PEG 4000, 1% DMSO, 100 mM N-(2-acetamido)iminodiacetic acid, pH 6.8, and 100-250 mM ammonium acetate, 22°C, 4 days, X-ray diffraction structure determination and analysis at 1.8-2.1 A resolution, modelling, overview [Luckner 2010a]; apoenzyme by the sitting drop vapor diffusion method using 100 mM sodium acetate, 100 mM MES pH 6.5 and 30% (w/v) polyethyleneglycol 400 or enzyme in complex with isoniazid, NAD+ or NADH by the hanging drop vapor diffusion method using 100 mM HEPES pH 7.5, 8-10% (w/v) 2-methyl-2,4-pentanediol, 50 mM sodium citrate pH 6.5 [Chollet 2015]; the crystal structure of the enzyme in complex with the inhibitor N-(4-methylbenzoyl)-4-benzylpiperidine reveals the binding mode of the inhibitor within the active site [He 2007]; hanging drop vapor diffusion technique, formation of the ternary enzyme/NAD+x012-(o-tolyloxy)-5-hexylphenol complex [Luckner 2010b]
Cloning in Mycobacterium tuberculosis: into a pET15b vector for expression in Escherichia coli BL21-Gold (DE3) [He 2006]; expressed in Escherichia coli in BL-21(DE3) cells [Sharma 2008]; expression of His-tagged InhA in Escherichia coli BL21(DE3) [Luckner 2010a]; expressed in Escherichia coli BL21 cells [Stec 2014, Joshi 2017, Joshi 2019]; expressed in Escherichia coli BL21(DE3) cells [Chollet 2015]; overexpression in Escherichia coli [Nguyen 2001]; expression in Escherichia coli (BL21) [Guardia 2016]; expression in Escherichia coli BL21 (DE3) [Pedgaonkar 2014]; expression in Escherichia coli BL21(DE3)pLysS [Luckner 2010b]; expression Saccharomyces cerevisiae etr1D cells lacking Etr1p, the 2-trans-enoyl-thioester reductase of mitochondrial type 2 fatty acid synthase. Yeast mitochondria are used as a surrogate compartment for hosting the drug-target protein InhA from mycobacterial FASII. The heterologous enzyme is ectopically expressed in a yeast mutant strain from which the native gene encoding the corresponding mitochondrial FASII enzyme is missing. Using an appropriate fungal mitochondrial leader sequence, the mycobacterial protein is directed to the mitochondria, where it can rescue the respiratory growth phenotype of the mutant. The rationale behind the assay is that added antimycolates are foreseen to inhibit the mycobacterial enzyme, thereby recreating the respiratory deficiency of the original mutant, discernible as poor colony formation and growth on glycerol medium [Gurvitz 2010]; expression in Escherichia coli BL-21 [Xia 2018]; the inhA gene was cloned into the pMK1 mycobacterial expression vector under the control of the strong promoter hsp60. The resulting construct is used to transform Mycobacterium bovis BCG Pasteur in order to allow over-production of recombinant His-tagged InhA [Molle 2010]; expressed with N-terminal hexa-histidine motifs in Escherichia coli BL21 (DE3) pLysS cells [Kruh 2007]
Purification in Mycobacterium tuberculosis: using a 15Q high-resolution anion exchange column and a Hightrap butyl Sepharose column [He 2006]; Ni-NTA affinity column chromatography [Sharma 2008]; recombinant His-tagged InhA from Escherichia coli BL21(DE3) by nickel affinity chromatography and gel filtration [Luckner 2010a]; His-bind column chromatography and Sephadex G-25 gel filtration [Stec 2014]; nickel-chelated His-Trap column chromatography, and Superdex 200 gel filtration [Chollet 2015]; Ni-NTA agarose column chromatography [Joshi 2017]; Ni-NTA agarose column chromatography, and Superdex 200 gel filtration [Joshi 2019]
Application in Mycobacterium tuberculosis: medicine (tuberculosis, TB, target of anti-tubercular agents) [Schroeder 2005a, Oliveira 2006a, He 2006, Oliveira 2006b]; medicine (enoyl-acyl carrier protein reductase inhibitors turn out to be clinically useful antimicrobials) [Massengo-Tiasse 2009]; medicine (WYW is a potential lead compound for the development of new anti-tuberculosis drugs) [Subba Rao 2008a]; medicine (the results can be of primary importance in to elucidate the mechanism of action of isoniazid and to better understand the isoniazid-dependent resistances, and they can also prove useful in the design of a new generation of antitubercular drugs) [Stigliani 2008]; medicine (Mycobacterium tuberculosis enoyl acyl carrier protein reductase represents a prospective drug target against tuberculosis, identified MtENR binders can be characterized as potential therapeutic targets laying a foundation for future lead identification and optimization studies) [Kumar 2010]; drug development (InhA is an attractive target for the development of drugs against tuberculosis) [Luckner 2010a]; pharmacology (the enzyme is a target for the antitubercular drug isoniazid. InhA inhibitors targeted at the enoyl substrate binding site may be effective against existing isoniazid-resistant strains of Mycobacterium tuberculosis) [Parikh 2000]; pharmacology (the enzyme is a target for developing novel anti-tubercular agents) [Pedgaonkar 2014]; medicine (the enzyme is a target for development of anti-tuberculosis drugs) [Prasad 2021]

Enzyme: EC 1.3.1.9: enoyl-[acyl-carrier-protein] reductase (NADH).
Names used in Mycobacterium tuberculosis: InhA [Oliveira 2004, Schroeder 2005a, He 2006, Oliveira 2006b, Lu 2008, Sharma 2008, Bonnac 2007, Kumar 2008, Dias 2007, Massengo-Tiasse 2009, Subba Rao 2008a, Stigliani 2008, Luckner 2010a, Deraeve 2011, Kwon 2013, Ghattas 2016, Stec 2014, Sink 2015, Chollet 2015, Owono Owono 2015, Martinelli 2017, Parikh 2000, Schroeder 2005b, Subba Rao 2008b, Nguyen 2001]; InhA [Guardia 2016, Pedgaonkar 2014, Luckner 2010b, Vasconcelos 2010, Da Costa 2012, Gurvitz 2010, Xia 2018, Kruh 2007, Mahfuz 2020, Shaw 2017, Prasad 2021, Joshi 2017, Rodriguez 2020, de Avila 2020, Dogan 2020a, Dogan 2020b, Pflegr 2021, Jayaraman 2020, Joshi 2019, Pinzi 2019, Unissa 2017]; enoyl reductase [Schroeder 2005a]; enoyl-ACP reductase [Schroeder 2005a, Lu 2008, Sharma 2008, Karioti 2008, Stigliani 2008, Luckner 2010a, Ghattas 2016, Stec 2014, Chollet 2015, Owono Owono 2015, Luckner 2010b]; enoyl-[acyl-carrier-protein] reductase [Schroeder 2005a, Oliveira 2006a, He 2006, Oliveira 2006b]; 2-trans-enoyl-ACP (CoA) reductase [Oliveira 2006a, Dias 2007]; enoyl acyl carrier protein reductase [He 2006, Subba Rao 2008a, Kumar 2010, Sink 2015, Pedgaonkar 2014, Dogan 2020a, Dogan 2020b, Joshi 2019, Pinzi 2019, Unissa 2017]; ENR [He 2006, Massengo-Tiasse 2009, Ghattas 2016, Joshi 2019]; 2-trans enoyl-acyl carrier protein reductase [Oliveira 2006b]; enoyl-ACP(CoA) reductase [Oliveira 2006b]; FabI [Lu 2008, Karioti 2008]; NADH-dependent enoyl reductase [Lu 2008]; enoyl-acyl carrier protein reductase [Sharma 2008, Massengo-Tiasse 2009, Ghattas 2016, Owono Owono 2015, Rotta 2015, Jayaraman 2020]; NAD-dependent enoyl-ACP reductase [Bonnac 2007]; EACP reductase [Kumar 2008]; NADH-dependent enoyl-ACP reductase [Kumar 2008]; NADH-dependent enoyl-acyl carrier protein reductase [Dias 2007]; MtENR [Kumar 2010]; 2-trans-enoyl-ACP(CoA) reductase [Martinelli 2017, Vasconcelos 2010]; enoyl acyl carrier protein reductase InhA [He 2007]; MtInhA [Rotta 2015]; 2-trans-enoyl-ACP reductase [Da Costa 2012, Joshi 2017, Rodriguez 2020]; FAS-II enoyl reductase [Kruh 2007]; 2-trans enoyl-ACP-reductase [Prasad 2021]; trans-enoyl-[acyl carrier protein] reductase [de Avila 2020]; ACP reductase [Pinzi 2019]

References:
[Parikh 1999] Parikh, S.; Moynihan, D.P.; Xiao, G.; Tonge, P.J. Roles of tyrosine 158 and lysine 165 in the catalytic mechanism of InhA, the enoyl-ACP reductase from Mycobacterium tuberculosis (1999), Biochemistry, 38, 13623-13634.
[Oliveira 2004] Oliveira, J.S.; Sousa, E.H.; Basso, L.A.; Palaci, M.; Dietze, R.; Santos, D.S.; Moreira, I.S. An inorganic iron complex that inhibits wild-type and an isoniazid-resistant mutant 2-trans-enoyl-ACP (CoA) reductase from Mycobacterium tuberculosis (2004), Chem. Commun. (Camb.), 2004, 312-313.
[Schroeder 2005a] Schroeder, E.K.; Basso, L.A.; Santos, D.S.; de Souza, O.N. Molecular dynamics simulation studies of the wild-type, I21V, and I16T mutants of isoniazid-resistant Mycobacterium tuberculosis enoyl reductase (InhA) in complex with NADH: toward the understanding of NADH-InhA different affinities (2005), Biophys. J., 89, 876-884.
[Oliveira 2006a] Oliveira, J.S.; de Sousa, E.H.; de Souza, O.N.; Moreira, I.S.; Santos, D.S.; Basso, L.A. Slow-onset inhibition of 2-trans-enoyl-ACP (CoA) reductase from Mycobacterium tuberculosis by an inorganic complex (2006), Curr. Pharm. Des., 12, 2409-2424.
[He 2006] He, X.; Alian, A.; Stroud, R.; Ortiz de Montellano, P.R. Pyrrolidine carboxamides as a novel class of inhibitors of enoyl acyl carrier protein reductase from Mycobacterium tuberculosis (2006), J. Med. Chem., 49, 6308-6323.
[Oliveira 2006b] Oliveira, J.S.; Pereira, J.H.; Canduri, F.; Rodrigues, N.C.; de Souza, O.N.; de Azevedo, W.F.; Basso, L.A.; Santos, D.S. Crystallographic and pre-steady-state kinetics studies on binding of NADH to wild-type and isoniazid-resistant enoyl-ACP(CoA) reductase enzymes from Mycobacterium tuberculosis (2006), J. Mol. Biol., 359, 646-666.
[Lu 2008] Lu, H.; Tonge, P.J. Inhibitors of FabI, an enzyme drug target in the bacterial fatty acid biosynthesis pathway (2008), Acc. Chem. Res., 41, 11-20.
[Sharma 2008] Sharma, S.K.; Kumar, G.; Kapoor, M.; Surolia, A. Combined effect of epigallocatechin gallate and triclosan on enoyl-ACP reductase of Mycobacterium tuberculosis (2008), Biochem. Biophys. Res. Commun., 368, 12-17.
[Bonnac 2007] Bonnac, L.; Gao, G.Y.; Chen, L.; Felczak, K.; Bennett, E.M.; Xu, H.; Kim, T.; Liu, N.; Oh, H.; Tonge, P.J.; Pankiewicz, K.W. Synthesis of 4-phenoxybenzamide adenine dinucleotide as NAD analogue with inhibitory activity against enoyl-ACP reductase (InhA) of Mycobacterium tuberculosis (2007), Bioorg. Med. Chem. Lett., 17, 4588-4591.
[Kumar 2008] Kumar, A.; Siddiqi, M.I. CoMFA based de novo design of pyrrolidine carboxamides as inhibitors of enoyl acyl carrier protein reductase from Mycobacterium tuberculosis (2008), J. Mol. Model., 14, 923-935.
[Dias 2007] Dias, M.V.; Vasconcelos, I.B.; Prado, A.M.; Fadel, V.; Basso, L.A.; de Azevedo, W.F.; Santos, D.S. Crystallographic studies on the binding of isonicotinyl-NAD adduct to wild-type and isoniazid resistant 2-trans-enoyl-ACP (CoA) reductase from Mycobacterium tuberculosis (2007), J. Struct. Biol., 159, 369-380.
[Karioti 2008] Karioti, A.; Skaltsa, H.; Zhang, X.; Tonge, P.J.; Perozzo, R.; Kaiser, M.; Franzblau, S.G.; Tasdemir, D. Inhibiting enoyl-ACP reductase (FabI) across pathogenic microorganisms by linear sesquiterpene lactones from Anthemis auriculata (2008), Phytomedicine, 15, 1125-1129.
[Massengo-Tiasse 2009] Massengo-Tiasse, R.P.; Cronan, J.E. Diversity in enoyl-acyl carrier protein reductases (2009), Cell. Mol. Life Sci., 66, 1507-1517.
[Subba Rao 2008a] Subba Rao, G.; Vijayakrishnan, R.; Kumar, M. Structure-based design of a novel class of potent inhibitors of InhA, the enoyl acyl carrier protein reductase from Mycobacterium tuberculosis: a computer modelling approach (2008), Chem. Biol. Drug Des., 72, 444-449.
[Stigliani 2008] Stigliani, J.L.; Arnaud, P.; Delaine, T.; Bernardes-Genisson, V.; Meunier, B.; Bernadou, J. Binding of the tautomeric forms of isoniazid-NAD adducts to the active site of the Mycobacterium tuberculosis enoyl-ACP reductase (InhA): a theoretical approach (2008), J. Mol. Graph. Model., 27, 536-545.
[Kumar 2010] Kumar, A.; Siddiqi, M.I. Receptor based 3D-QSAR to identify putative binders of Mycobacterium tuberculosis enoyl acyl carrier protein reductase (2010), J. Mol. Model., 16, 877-893.
[Luckner 2010a] Luckner, S.R.; Liu, N.; am Ende, C.W.; Tonge, P.J.; Kisker, C. A slow, tight binding inhibitor of InhA, the enoyl-acyl carrier protein reductase from Mycobacterium tuberculosis (2010), J. Biol. Chem., 285, 14330-14337.
[Deraeve 2011] Deraeve, C.; Dorobantu, I.M.; Rebbah, F.; Le Quemener, F.; Constant, P.; Quemard, A.; Bernardes-Genisson, V.; Bernadou, J.; Pratviel, G. Chemical synthesis, biological evaluation and structure-activity relationship analysis of azaisoindolinones, a novel class of direct enoyl-ACP reductase inhibitors as potential antimycobacterial agents (2011), Bioorg. Med. Chem., 19, 6225-6232.
[Kwon 2013] Kwon, Y.J.; Sohn, M.J.; Oh, T.; Cho, S.N.; Kim, C.J.; Kim, W.G. Panosialins, inhibitors of enoyl-ACP reductase from Streptomyces sp. AN1761 (2013), J. Microbiol. Biotechnol., 23, 184-188.
[Ghattas 2016] Ghattas, M.A.; Mansour, R.A.; Atatreh, N.; Bryce, R.A. Analysis of enoyl-acyl carrier protein reductase structure and interactions yields an efficient virtual screening approach and suggests a potential allosteric site (2016), Chem. Biol. Drug Des., 87, 131-142.
[Stec 2014] Stec, J.; Vilcheze, C.; Lun, S.; Perryman, A.L.; Wang, X.; Freundlich, J.S.; Bishai, W.; Jacobs, W.R.; Kozikowski, A.P. Biological evaluation of potent triclosan-derived inhibitors of the enoyl-acyl carrier protein reductase InhA in drug-sensitive and drug-resistant strains of Mycobacterium tuberculosis (2014), ChemMedChem, 9, 2528-2537.
[Sink 2015] Sink, R.; Sosic, I.; Zivec, M.; Fernandez-Menendez, R.; Turk, S.; Pajk, S.; Alvarez-Gomez, D.; Lopez-Roman, E.M.; Gonzales-Cortez, C.; Rullas-Triconado, J.; Angulo-Barturen, I.; Barros, D.; Ballell-Pages, L.; Young, R.J.; Encinas, L.; Gobec, S. Design, synthesis, and evaluation of new thiadiazole-based direct inhibitors of enoyl acyl carrier protein reductase (InhA) for the treatment of tuberculosis (2015), J. Med. Chem., 58, 613-624.
[Chollet 2015] Chollet, A.; Mourey, L.; Lherbet, C.; Delbot, A.; Julien, S.; Baltas, M.; Bernadou, J.; Pratviel, G.; Maveyraud, L.; Bernardes-Genisson, V. Crystal structure of the enoyl-ACP reductase of Mycobacterium tuberculosis (InhA) in the apo-form and in complex with the active metabolite of isoniazid pre-formed by a biomimetic approach (2015), J. Struct. Biol., 190, 328-337.
[Owono Owono 2015] Owono Owono, L.C.; Ntie-Kang, F.; Keita, M.; Megnassan, E.; Frecer, V.; Miertus, S. Virtually designed triclosan-based inhibitors of enoyl-acyl carrier protein reductase of Mycobacterium tuberculosis and of Plasmodium falciparum (2015), Mol. Inform., 34, 292-307.
[Martinelli 2017] Martinelli, L.K.B.; Rotta, M.; Villela, A.D.; Rodrigues-Junior, V.S.; Abbadi, B.L.; Trindade, R.V.; Petersen, G.O.; Danesi, G.M.; Nery, L.R.; Pauli, I.; Campos, M.M.; Bonan, C.D.; de Souza, O.N.; Basso, L.A.; Santos, D.S. Functional, thermodynamics, structural and biological studies of in silico-identified inhibitors of Mycobacterium tuberculosis enoyl-ACP(CoA) reductase enzyme (2017), Sci. Rep., 7, 46696.
[Parikh 2000] Parikh, S.; Xiao, G.; Tonge, P. Inhibition of InhA, the enoyl reductase from Mycobacterium tuberculosis, by triclosan and isoniazid (2000), Biochemistry, 39, 7645-7650 .
[He 2007] He, X.; Alian, A.; Ortiz de Montellano, P. Inhibition of the Mycobacterium tuberculosis enoyl acyl carrier protein reductase InhA by arylamides (2007), Bioorg. Med. Chem., 15, 6649-6658 .
[Schroeder 2005b] Schroeder, E.; Basso, L.; Santos, D.; De Souza, O. Molecular dynamics simulation studies of the wild-type, I21V, and I16T mutants of isoniazid-resistant Mycobacterium tuberculosis enoyl reductase (InhA) in complex with NADH Toward the understanding of NADH-InhA different affinities (2005), Biophys. J., 89, 876-884 .
[Subba Rao 2008b] Subba Rao, G.; Vijayakrishnan, R.; Kumar, M. Structure-based design of a novel class of potent inhibitors of InhA, the enoyl acyl carrier protein reductase from Mycobacterium tuberculosis A computer modelling approach (2008), Chem. Biol. Drug Des., 72, 444-449 .
[Nguyen 2001] Nguyen, M.; Quemard, A.; Marrakchi, H.; Bernadou, J.; Meunier, B. The nonenzymatic activation of isoniazid by MnIII-pyrophosphate in the presence of NADH produces the inhibition of the enoyl-ACP reductase InhA from Mycobacterium tuberculosis (2001), Chemistry, 4, 35-40 .
[Guardia 2016] Guardia, A.; Gulten, G.; Fernandez, R.; Gomez, J.; Wang, F.; Convery, M.; Blanco, D.; Martinez, M.; Perez-Herran, E.; Alonso, M.; Ortega, F.; Rullas, J.; Calvo, D.; Mata, L.; Young, R.; Sacchettini, J.; Mendoza-Losana, A.; Remuinan, M. N-Benzyl-4-((heteroaryl)methyl)benzamides a new class of direct NADH-dependent 2-trans enoyl-acyl carrier protein reductase (InhA) inhibitors with antitubercular activity (2016), ChemMedChem, 11, 687-701 .
[Pedgaonkar 2014] Pedgaonkar, G.; Sridevi, J.; Jeankumar, V.; Saxena, S.; Devi, P.; Renuka, J.; Yogeeswari, P.; Sriram, D. Development of 2-(4-oxoquinazolin-3(4H)-yl)acetamide derivatives as novel enoyl-acyl carrier protein reductase (InhA) inhibitors for the treatment of tuberculosis (2014), Eur. J. Med. Chem., 86, 613-627 .
[Rotta 2015] Rotta, M.; Pissinate, K.; Villela, A.; Back, D.; Timmers, L.; Bachega, J.; De Souza, O.; Santos, D.; Basso, L.; Machado, P. Piperazine derivatives Synthesis, inhibition of the Mycobacterium tuberculosis enoyl-acyl carrier protein reductase and SAR studies (2015), Eur. J. Med. Chem., 90, 436-447 .
[Luckner 2010b] Luckner, S.; Liu, N.; Am Ende, C.; Tonge, P.; Kisker, C. A slow, tight binding inhibitor of InhA, the enoyl-acyl carrier protein reductase from Mycobacterium tuberculosis (2010), J. Biol. Chem., 285, 14330-14337 .
[Vasconcelos 2010] Vasconcelos, I.; Basso, L.; Santos, D. Kinetic and equilibrium mechanisms of substrate binding to Mycobacterium tuberculosis enoyl reductase Implications to function-based antitubercular agent design (2010), J. Braz. Chem. Soc., 21, 1503-1508 .
[Da Costa 2012] Da Costa, A.; Pauli, I.; Dorn, M.; Schroeder, E.; Zhan, C.; De Souza, O. Conformational changes in 2-trans-enoyl-ACP (CoA) reductase (InhA) from M. tuberculosis induced by an inorganic complex A molecular dynamics simulation study (2012), J. Mol. Model., 18, 1779-1790 .
[Gurvitz 2010] Gurvitz, A. Triclosan inhibition of mycobacterial InhA in Saccharomyces cerevisiae Yeast mitochondria as a novel platform for in vivo antimycolate assays (2010), Lett. Appl. Microbiol., 50, 399-405 .
[Xia 2018] Xia, Y.; Zhou, Y.; Carter, D.; McNeil, M.; Choi, W.; Halladay, J.; Berry, P.; Mao, W.; Hernandez, V.; O'Malley, T.; Korkegian, A.; Sunde, B.; Flint, L.; Woolhiser, L.; Scherman, M.; Gruppo, V.; Hastings, C.; Robertson, G.; Ioerger, T.; Sacchettini, J. Discovery of a cofactor-independent inhibitor of Mycobacterium tuberculosis InhA (2018), Life Sci. Alliance, 1, e201800025 .
[Molle 2010] Molle, V.; Gulten, G.; Vilcheze, C.; Veyron-Churlet, R.; Zanella-Cleon, I.; Sacchettini, J.; Jacobs Jr, W.; Kremer, L. Phosphorylation of InhA inhibits mycolic acid biosynthesis and growth of Mycobacterium tuberculosis (2010), Mol. Microbiol., 78, 1591-1605 .
[Kruh 2007] Kruh, N.; Rawat, R.; Ruzsicska, B.; Tonge, P. Probing mechanisms of resistance to the tuberculosis drug isoniazid Conformational changes caused by inhibition of InhA, the enoyl reductase from Mycobacterium tuberculosis (2007), Protein Sci., 16, 1617-1627 .
[Voegeli 2018] Voegeli, B.; Rosenthal, R.G.; Stoffel, G.M.M.; Wagner, T.; Kiefer, P.; Cortina, N.S.; Shima, S.; Erb, T.J. InhA, the enoyl-thioester reductase from Mycobacterium tuberculosis forms a covalent adduct during catalysis (2018), J. Biol. Chem., 293, 17200-17207 .
[Mahfuz 2020] Mahfuz, A.; Stambuk Opazo, F.; Aguilar, L.; Iqbal, M. Carfilzomib as a potential inhibitor of NADH-dependent enoyl-acyl carrier protein reductases of Klebsiella pneumoniae and Mycobacterium tuberculosis as a drug target enzyme insights from molecular docking and molecular dynamics (2020), J. Biomol. Struct. Dyn., 30, 1-17 .
[Shaw 2017] Shaw, D.J.; Robb, K.; Vetter, B.V.; Tong, M.; Molle, V.; Hunt, N.T.; Hoskisson, P.A. Disruption of key NADH-binding pocket residues of the Mycobacterium tuberculosis InhA affects DD-CoA binding ability (2017), Sci. Rep., 7, 4714 .
[Prasad 2021] Prasad, M.S.; Bhole, R.P.; Khedekar, P.B.; Chikhale, R.V. Mycobacterium enoyl acyl carrier protein reductase (InhA) A key target for antitubercular drug discovery (2021), Bioorg. Chem., 115, 105242 .
[Joshi 2017] Joshi, S.D.; More, U.A.; Dixit, S.R.; Balmi, S.V.; Kulkarni, B.G.; Ullagaddi, G.; Lherbet, C.; Aminabhavi, T.M. Chemical synthesis and in silico molecular modeling of novel pyrrolyl benzohydrazide derivatives Their biological evaluation against enoyl ACP reductase (InhA) and Mycobacterium tuberculosis (2017), Bioorg. Chem., 75, 181-200 .
[Rodriguez 2020] Rodriguez, F.; Saffon, N.; Sammartino, J.; Degiacomi, G.; Pasca, M.; Lherbet, C. First triclosan-based macrocyclic inhibitors of InhA enzyme (2020), Bioorg. Chem., 95, 103498 .
[de Avila 2020] de Avila, M.B.; Bitencourt-Ferreira, G.; de Azevedo, W.F. Structural basis for inhibition of enoyl-[acyl carrier protein] reductase (InhA) from Mycobacterium tuberculosis (2020), Curr. Med. Chem., 27, 745-759 .
[Dogan 2020a] Dogan, H.; Dogan, S.D.; Guenduez, M.G.; Krishna, V.S.; Lherbet, C.; Sriram, D.; Sahin, O.; Saripinar, E. Discovery of hydrazone containing thiadiazoles as Mycobacterium tuberculosis growth and enoyl acyl carrier protein reductase (InhA) inhibitors (2020), Eur. J. Med. Chem., 188, 112035 .
[Dogan 2020b] Dogan, S.D.; Guenduez, M.G.; Dogan, H.; Krishna, V.S.; Lherbet, C.; Sriram, D. Design and synthesis of thiourea-based derivatives as Mycobacterium tuberculosis growth and enoyl acyl carrier protein reductase (InhA) inhibitors (2020), Eur. J. Med. Chem., 199, 112402 .
[Pflegr 2021] Pflegr, V.; Horvath, L.; Stolariova, J.; Pal, A.; Kordulakova, J.; Bosze, S.; Vinsova, J.; Kratky, M. Design and synthesis of 2-(2-isonicotinoylhydrazineylidene)propanamides as InhA inhibitors with high antitubercular activity (2021), Eur. J. Med. Chem., 223, 113668 .
[Jayaraman 2020] Jayaraman, M.; Ramadas, K. An integrated computational investigation to unveil the structural impacts of mutation on the InhA structural gene of Mycobacterium tuberculosis (2020), J. Mol. Graph. Model., 101, 107768 .
[Joshi 2019] Joshi, S.; Kumar, S.; Patil, S.; Vijayakumar, M.; Kulkarni, V.; Nadagouda, M.; Badiger, A.; Lherbet, C.; Aminabhavi, T. Chemical synthesis, molecular modeling and pharmacophore mapping of new pyrrole derivatives as inhibitors of InhA enzyme and Mycobacterium tuberculosis growth (2019), Med. Chem. Res., 28, 1838-1863 .
[Pinzi 2019] Pinzi, L.; Lherbet, C.; Baltas, M.; Pellati, F.; Rastelli, G. In silico repositioning of cannabigerol as a novel inhibitor of the enoyl acyl carrier protein (ACP) reductase (InhA) (2019), Molecules, 24, 2567 .
[Unissa 2017] Unissa, A.; Dusthackeer, V.; Kumar, M.; Nagarajan, P.; Sukumar, S.; Kumari, V.; Lakshmi, A.; Hanna, L. Variants of katG, inhA and nat genes are not associated with mutations in efflux pump genes (mmpL3 and mmpL7) in isoniazid-resistant clinical isolates of Mycobacterium tuberculosis from India (2017), Tuberculosis, 107, 144-148 .